Curated chemical-gene interactions, Comparative Toxicogenomics Database
Organism: Sus scrofa

The compound results in increased activity of protein:
- PLAU (PMID 9853007)

The compound results in increased expression of mRNA:
- PLAU (PMID 9853007)

The compound results in increased cleavage of protein:
- PLG (PMID 9853007)

Interactions in context:
- Amiloride inhibits the reaction [[the compound results in increased activity of PLAU protein] which results in increased cleavage of PLG protein] (PMID 9853007)
- [the compound results in increased activity of PLAU protein] which results in increased cleavage of PLG protein (PMID 9853007)
- Amiloride inhibits the reaction [the compound results in increased cleavage of PLG protein] (PMID 9853007)

Effects on cell and tissue processes:
- the compound results in increased heterotypic cell-cell adhesion, in Aorta, Endothelial Cells, Cells, Cultured (PMID 8685910)
- [the compound results in increased heterotypic cell-cell adhesion] which results in increased activity of MPO protein, in Aorta, Endothelial Cells, Cells, Cultured (PMID 8685910)
- [the compound results in increased heterotypic cell-cell adhesion] which results in increased leukocyte adhesion to vascular endothelial cell, in Aorta, Endothelial Cells, Cells, Cultured (PMID 8685910)
- [[the compound results in increased heterotypic cell-cell adhesion] which results in increased leukocyte adhesion to vascular endothelial cell] which results in increased activity of MPO protein, in Aorta, Endothelial Cells, Cells, Cultured (PMID 8685910)
- the compound results in increased leukocyte adhesion to vascular endothelial cell, in Aorta, Endothelial Cells, Cells, Cultured (PMID 8685910)
- [the compound results in increased leukocyte adhesion to vascular endothelial cell] which results in increased activity of MPO protein, in Aorta, Endothelial Cells, Cells, Cultured (PMID 8685910)
- the compound affects regulation of cell shape, in Aorta, Endothelial Cells, Cells, Cultured (PMID 8685910)

Compound: Asbestos, Crocidolite (MeSH D017638)
